Starch biosynthesis

Organism: Oryza sativa
Source: Plant Reactome R-OSA-1119477; GO: starch biosynthetic process (GO:0019252)

Starch serves as the main storage carbohydrate to support various cellular activities throughout various stages of plant development. In germinating seedlings, starch synthesis in the columella cells of the root cap plays an important role in sensing gravity. Gravity sensing begins with the biosynthesis of a highly dense form of starch and its accumulation in the amyloplasts of the columella cells. These starch-filled amyloplasts are called statoliths; accordingly, the specialized columella cells are called statocytes. The statocytes located in the center of the root cap act as a primary site of gravity sensing (Sack, 1991; Blancaflor et al., 1998). In addition, starch biosynthesis in anthers plays an important role in pollen and grain/seed development (Qu et al., 2021).
Starch is synthesized in plastids, chloroplasts in photosynthetic tissues, and amyloplasts in non-photosynthetic tissues). Typically, glucose-1-phosphate (G1P) or glucose-6-phosphate (G6P) can serve as the starting point of starch biosynthesis in plastids/amyloplasts. Starch granules are made of amylose (linear a-1,4-polyglucans) and amylopectin (a-1,6-branched polyglucans). Amylose contains up to several thousand α-glucosyl units linked almost exclusively in α(1->4) linkage with very few branches of α(1->6) linkage. Amylose accounts for 30% of starch in rice grain. Amylopectin is a branched molecule and contains up to several million glucosyl residues. Amylopectin accounts for 70% of starch in rice grain. The specific details of each reaction presented in this pathway are provided in reaction summaries with citations.
Evidence (PubMed): 11536485, 9449842, 34315684, 35006475, 36052968, 15232694, 29636002, 31111487, 17485088, 26747287, 29133372, 17406793, 28241110, 28054650

Parent pathway: Root gravitropism; Regulatory network of nutrient accumulation; Carbohydrate metabolism

Steps, following the curated links (steps without a link are placed after those that make their inputs):

(1) Glucose-6-phosphate isomerase
Reaction: Fru(6)P → G6P
Compartment: cytosol
Catalysed by: glucose 6-phosphate isomerases, glucose-6-phosphate isomerase activity (EC 5.3.1.9)
Sucrose, the main end product of photosynthesis, can be readily transported to non-photosynthetic tissues to support plant growth or for starch synthesis. Invertase or sucrose synthase converts sucrose to fructose 6-phosphate (Fru(6)P), which can, in turn, serve as a substrate for the starch biosynthesis pathway. Glucose 6-phosphate isomerases catalyze the conversion of fructose 6-phosphate (Fru(6)P) to glucose 6-phosphate (G6P). In addition, Fru(6)P can be used in the glycolysis pathway.
Where:
  Fru(6)P = beta-D-fructofuranose 6-phosphate(2-)
  G6P = alpha-D-glucose 6-phosphate(2-)
  glucose 6-phosphate isomerases = any of glucose-6-phosphate isomerase A (Os03g0776000), glucose-6-phosphate isomerase B (Os06g0256500), glucose-6-phosphate isomerase (pgi)

(2) Glucose-6-phosphate/phosphate transport
Reaction: G6P [cytosol] → G6P [amyloplast]
Catalysed by: OsGPT [amyloplast], glucose-6-phosphate transmembrane transporter activity
Glucose-6-phosphate translocator (GPT) transports G6P into plastids (Qu et al., 2021). OsGPT1 is highly expressed in the tapetal layer of rice anther and plays an important role in sporophytic control of tapetum degeneration and pollen development. In contrast, Arabidopsis AtGPT1 plays a role in gametophytic control of pollen development (Qu et al., 2021). OsGPT2 is expressed in most tissues and is likely to contribute to starch synthesis in the leaves and roots.
Where:
  OsGPT = any of OsGPT1 (Os08g0187800), OsGPT2 (Os07g0523600)
Evidence (PubMed): 34315684

(3) Phosphoglucomutase
Reaction: G6P → G1P
Compartment: cytosol
Catalysed by: phosphoglucomutase, phosphoglucomutase activity (EC 5.4.2.2)
Where:
  G1P = alpha-D-glucose 1-phosphate(2-)
  phosphoglucomutase = any of phosphoglucomutase (Os03g0712700), phosphoglucomutase (Os10g0189100)
Follows, from another pathway: UTP--glucose-1-phosphate uridylyltransferase (in Galactose degradation II)
Next: step 4, step 6
Leads on, in another pathway, to: UTP--glucose-1-phosphate uridylyltransferase (in Sucrose biosynthesis); UTP--glucose-1-phosphate uridylyltransferase (in Galactose degradation II); alpha-D-glucose 6-phosphate <=> fructose-6-phosphate [cytosol] (in Cytosolic glycolysis)

(4) ADP-glucose pyrophosphorylase (AGPase)
Reaction: G1P + H+ + ATP → ADP-D-glucose + PPi
Compartment: cytosol
Catalysed by: AGPase-cytosolic, glucose-1-phosphate adenylyltransferase activity (EC 2.7.7.27)
In higher plants, ADP-glucose pyrophosphorylase (AGPase) catalyzes the first committed step of starch biosynthesis by converting Alpha-D-glucose 1-phosphate (G1P) to ADP-glucose. AGPase reaction occurs in the plastid and in the cytosol of the cereal endosperm; however, ADP-glucose from the cytosol is transported to amyloplast by the ADP-glucose transporter encoded by the rice Brittle1 (OsBT1) gene. AGPase is also known as Glucose-1-phosphate adenylyltransferase. AGPase is a heterotetramer composed of two small (AGPS ) and two large (AGPL) subunits (Lee et al., 2007, and Figuera et al, 2022). The rice genome contains two genes encoding small subunits, OsAGPS1 and OsAGPS2, and four genes encoding large subunits, OsAGPL1, OsAGPL2, OsAGPL3, and OsAGPL4. OsAGPS2a (the product of the leaf-preferential transcript of OsAGPS2), and OsAGPS1, OsAGPL1, OsAGPL3, and OsAGPL4 are plastid-targeted isoforms. However, OsAGPS2b (a product of a seed-specific transcript of OsAGPS2) and OsAGPL2 are found in the cytosol (Lee et al., 2007). The rice osagps2 and osagpl2 mutants affect OsAGPL2 and OsAGPS2b, causing a shrunken endosperm due to a decrease in starch synthesis (Lee et al., 2007). On the other hand, a mutation in the plastid AGPase subunits causes disruption in root gravitropism leading to the gravitropic phenotype (Zhang et al., 2019).
Where:
  ADP-D-glucose = ADP alpha-D-glucoside
  AGPase-cytosolic = complex of 2 AGPL2, 2 AGPS2
Evidence (PubMed): 17406793, 31111487, 35006475

(5) Transport of ADP-glucose
Reaction: ADP-D-glucose [cytosol] → ADP-alpha-D-glucose [amyloplast]
Catalysed by: OsBT1 (Os02g0202400) [amyloplast], purine nucleotide-sugar transmembrane transporter activity
ADP-glucose from the cytosol is transported to the amyloplast by the ADP-glucose transporter encoded by the rice Brittle1 (OsBT1) gene. OsBT1 is expressed specifically in the developing endosperm. OsBT1-coded protein localizes in the amyloplast envelope membrane (Li et al., 2017). The rice osbt1 mutant shows a white-core endosperm with a lower grain weight due to defects in the formation of compound starch granules (Li et al., 2017).
Where:
  ADP-alpha-D-glucose = ADP alpha-D-glucoside
Evidence (PubMed): 28054650

(6) Glucose-1-phosphate adenylyltransferase (amyloplast)
Reaction: G1P + ATP + H+ → PPi + ADP-alpha-D-glucose
Compartment: amyloplast
Catalysed by: AGPase-amyloplast-located, glucose-1-phosphate adenylyltransferase activity (EC 2.7.7.27)
In higher plants, ADP-glucose pyrophosphorylase (AGPase) catalyzes the first committed step of starch biosynthesis by converting Alpha-D-glucose 1-phosphate (G1P) to ADP-glucose. AGPase reaction occurs in the plastid and in the cytosol of the cereal endosperm; however, ADP-glucose from the cytosol is transported to amyloplast by the ADP-glucose transporter encoded by the rice Brittle1 (OsBT1) gene. AGPase is also known as Glucose-1-phosphate adenylyltransferase. AGPase is a heterotetramer composed of two small (AGPS ) and two large (AGPL) subunits (Lee et al., 2007, and Figuera et al, 2022). The rice genome contains two genes encoding small subunits, OsAGPS1 and OsAGPS2, and four genes encoding large subunits, OsAGPL1, OsAGPL2, OsAGPL3, and OsAGPL4. OsAGPS2a (the product of the leaf-preferential transcript of OsAGPS2), and OsAGPS1, OsAGPL1, OsAGPL3, and OsAGPL4 are plastid-targeted isoforms. However, OsAGPS2b (a product of a seed-specific transcript of OsAGPS2) and OsAGPL2 are found in the cytosol (Lee et al., 2007). The rice osagps2 and osagpl2 mutants affect OsAGPL2 and OsAGPS2b, causing a shrunken endosperm due to a decrease in starch synthesis (Lee et al., 2007). On the other hand, a mutation in the plastid AGPase subunits causes disruption in root gravitropism leading to the gravitropic phenotype (Zhang et al., 2019).
Where:
  AGPase-amyloplast-located = complex of 2 AGPS1, 2 AGPL
  AGPL = any of AGPL1, AGPL3, AGPL4
Evidence (PubMed): 17406793, 31111487, 35006475

(7) Starch synthase (amyloplast)
Reaction: ADP-alpha-D-glucose + (1,4-alpha-glycosyl)n → (1,4-alpha-glycosyl)n + ADP + H+
Compartment: amyloplast
Catalysed by: soluble Starch Synthase (SSs), alpha-1,4-glucan glucosyltransferase (ADP-glucose donor) activity (EC 2.4.1.21)
Inhibited by: SBDCP1 (Os01g0856900)
ADP-D-glucose is converted into (1,4-alpha-D-glucosyl)(n+1) by the enzymatic activity of Starch Synthase. Starch Synthase (SS) catalyzes the elongation of the α-glucan polymer by adding Glc residues from ADP-Glc to the nonreducing ends via α-1,4-glucosidic linkages. In rice, 10 isoforms of SS exist, including soluble isoforms SSI, SSIIa (SSII-3), SSIIb (SSII-2), SSIIc (SSII-1), SSIIIa (SSIII-2), SSIIIb (SSIII-1), SSIVa (SSIV-1), SSIVb (SSIV-2), and two granule-bound isoforms (GBSSI)/(Waxy) and GBSSII. These isoforms exhibit tissue-specific and temporal expression patterns (Toyosawa et al., 2016). The soluble SSs and starch branching enzymes catalyze the formation of amylopectin. The SSI isoform accounts for ∼70% of the total starch synthase activity in cereal endosperm; however, the SSI knockout mutant shows no significant defects in rice seeds and starch granules (Hayashi et al., 2018). Furthermore, the Expression assay indicated that SSI has a constitutive expression pattern in all tested tissues of rice, including germinating seeds, roots, leaves, leaf sheaths, and panicles (Hirose and Terao, 2004). In addition to starch biosynthesis enzymes, several other proteins are known to regulate starch biosynthesis. For example, an amyloplast-localized protein, SBDCP1, encoded by the rice Os01g0856900 gene, inhibits SSIIIa activity and indirectly lowers SSIIIa protein levels, thus impacting starch (amylopectin) synthesis (Cakir et al., 2019).
Where:
  (1,4-alpha-glycosyl)n = (1->4)-alpha-D-glucan
  soluble Starch Synthase (SSs) = any of soluble Starch Synthase (SSIII-1) (Os04g0624600), soluble Starch Synthase (SSII-1), soluble Starch Synthase (SSIVb/SSIV-2) (LOC4339426), soluble Starch Synthase (SSIVa/SSIV-1) (Os01g0720600), soluble Starch Synthase I (SS1), soluble Starch Synthase (SSIIIA/SSIII-2), soluble Starch Synthase (SSII-3/SSIIa), soluble Starch Synthase (SSII-2/SSIIb)
Evidence (PubMed): 26747287, 29636002, 15232694, 30523657
Next: step 8

(8) Amylopectin formation is catalyzed by the starch branching enzyme (SBE), starch de-branching (DBE) enzymes/Isoamylase (ISA), and pullulanase.
Reaction: (1,4-alpha-glycosyl)n → amylopectin
Compartment: amyloplast
Catalysed by: SBE and DBE enzymes, 1,4-alpha-glucan branching enzyme activity (EC 2.4.1.18)
Amylopectin formation is catalyzed by the starch branching enzyme (SBE), starch de-branching (DBE) enzymes/Isoamylase (ISA), and pullulanase. The starch branching enzymes (SBE) generate different heteromorphous starch granules, and starch de-branching enzymes (DBEs) generate linear starch fractions. Together these enzymes influence the starch content and accumulation rate (Wang et al., 2018)
Where:
  SBE and DBE enzymes = any of 1,4-alpha-glucan-branching enzyme (SBE3) (RBE3), 1,4-alpha-glucan-branching enzyme (OsBE1) (Os06g0367100), OsSBE4, SBE1, ISA1, ISA2, ISA3, OsPUL
Evidence (PubMed): 29133372

(9) Amylose biosynthesis by Granule-Bound Starch Synthase (GBSS)
Reaction: ADP-alpha-D-glucose + (1,4-alpha-glycosyl)n → amylose + ADP + H+
Compartment: amyloplast
Catalysed by: granule-bound Starch Synthase (GBSS), alpha-1,4-glucan glucosyltransferase (ADP-glucose donor) activity (EC 2.4.1.21)
The rice granule-bound starch synthase 1 (GBSSI, or Waxy) gene is required for the synthesis of amylose in the endosperm. Loss-of-function mutations of the rice GBSSI (Waxy) gene produce an amylose-free endosperm. In the rice endosperm, amylose is mainly synthesized by GBSSI (Waxy). Therefore, differences in the apparent amylose content (AAC) in rice varieties are closely correlated with natural allelic variation at the Wx locus (Zhang et al, 2017)
Where:
  granule-bound Starch Synthase (GBSS) = any of granule-bound starch synthase 1 (GBSSI, or Waxy), granule-bound starch synthase II (GBSSII) (Os07g0412100)
Evidence (PubMed): 36052968, 28241110

(10) Starch formation
Reaction: amylopectin + amylose → starch
Compartment: amyloplast
Starch granules are made of amylose (linear a-1,4-polyglucans) and amylopectin (a-1,6-branched polyglucans). Amylose contains up to several thousand α-glucosyl units linked almost exclusively in α(1->4) linkage with very few branches of α(1->6) linkage. Amylose accounts for 30% of starch in rice grain. Amylopectin is a branched molecule and contains up to several million glucosyl residues. Amylopectin accounts for 70% of starch in rice grain.

(11) Phosphoglucomutase (plastid stroma)
Reaction: G6P → G1P
Compartment: amyloplast
Catalysed by: phosphoglucomutase, phosphoglucomutase activity (EC 5.4.2.2)
Follows, from another pathway: UTP--glucose-1-phosphate uridylyltransferase (in Galactose degradation II)

(12) Transport of G1P
Reaction: G1P [cytosol] → G1P [amyloplast]

(13) Transport of ADP from amyloplast to cytosol
Reaction: ADP [amyloplast] → ADP [cytosol]
Catalysed by: OsBT1 (Os02g0202400) [amyloplast], purine nucleotide-sugar transmembrane transporter activity
ADP-glucose from the cytosol is transported to the amyloplast by the ADP-glucose transporter encoded by the rice Brittle1 (OsBT1) gene. OsBT1 is expressed specifically in the developing endosperm. OsBT1-coded protein localizes in the amyloplast envelope membrane (Li et al., 2017). The rice osbt1 mutant shows a white-core endosperm with a lower grain weight due to defects in the formation of compound starch granules (Li et al., 2017).
Evidence (PubMed): 28054650

Members (35): AGPL1, AGPL2, AGPL3, AGPL4, AGPS1, AGPS2, ISA1, ISA2, ISA3, LOC4339426, Os01g0720600, Os01g0856900, Os02g0202400, Os03g0712700, Os03g0776000, Os04g0624600, Os06g0256500, Os06g0367100, Os06g0476200, Os07g0412100, Os07g0447800, Os07g0523600, Os08g0187800, Os10g0189100, OsPUL, OsSBE4, RBE3, SBE1, SS1, SSII-1, SSII-2, SSII-3, SSIIIA, WAXY, pgi